Protoporphyrin-IX biosynthesis in Buchnera aphidicola subsp. Acyrthosiphon pisum (strain 5A)

Class: Porphyrin-containing compound metabolism

Sub-pathway: coproporphyrinogen-III from 5-aminolevulinate
Step 2 of 4: Porphobilinogen deaminase, gene hemC (BUAP5A_584), UniProt B8D8F3, EC 2.5.1.61
  4 porphobilinogen + H2O = hydroxymethylbilane + 4 NH4(+) [RHEA:13185]
  Cofactors: dipyrromethane
  Function: Tetrapolymerization of the monopyrrole PBG into the hydroxymethylbilane pre-uroporphyrinogen in several discrete steps.
  Evidence for the pathway: by sequence model
